11-cis-Retinyl palmitate (cpd02184) in ModelSEED biochemistry

formula C36H60O2, charge 0, mass 524.0; SMILES CCCCCCCCCCCCCCCC(=O)OC/C=C(C)/C=C\C=C(C)\C=C\C1=C(C)CCCC1(C)C; InChIKey VYGQUTWHTHXGQB-SXFSSFKVSA-N

Synonyms: (2E,4Z,6E,8E)-3,7-dimethyl-9-(2,6,6-trimethylcyclohex-1-en-1-yl)nona-2,4,6,8-tetraen-1-yl hexadecanoate; 11-cis-retinyl hexadecanoate

KEGG C03455; MetaCyc CPD-523; ChEBI 16254; BiGG retpalm_11_cis

Formed in:
- Palmitoyl-CoA + 11-cis-Retinol <=> CoA + 11-cis-Retinyl palmitate (rxn11892, EC 2.3.1.76)
- 11-cis-Retinol + Palmitoylphosphatidylcholine <=> 11-cis-Retinyl palmitate + 3-Lysolecithin (rxn11899, EC 2.3.1.135)
Consumed in:
- H2O + 11-cis-Retinyl palmitate => H+ + Palmitate + 11-cis-Retinol (rxn02184, EC 3.1.1.63)